Reaction: ADP + betaine aldehyde + NADPH = NADP(+) + choline
Not balanced or not checked.

The same reaction in each source database:
- ModelSEED: NADP + Choline = NADPH + ADP + Betaine aldehyde

Names: R08558_c; alcohol dehydrogenase
EC numbers: 1.1.1.1 (alcohol dehydrogenase)
Source identifiers: ModelSEED rxn31731
MetaNetX MNXR180036
